A molecular map in Homo sapiens.

Reactions and influences:
1. LRRK2 {mutated I2020T} inhibits LRRK2 (PMID 21658387, 22525366, 26056228)
2. LRRK2 {mutated I2020T} activates Tauopathies (PMID 24165324)
3. RHOT1:TRAK1:KIF5B [mitochondrion] + LRRK2 => RHOT1:LRRK2 (association; inhibited by LRRK2 {mutated G2019S}; PMID 27618216)
4. TUBB6 => TUBB6 (catalysed by LRRK2; PMID 23318930, 19545277, 24275654)
5. TUBB4A => TUBB4A (catalysed by LRRK2; PMID 23318930, 19545277, 24275654)
6. Alpha tubulin {acetylated at K40} => Alpha tubulin (catalysed by HDAC6 {active}, SIRT2, LRRK2; PMID 22372633, 24275654, 20520769)
7. TUBB => TUBB {phosphorylated} (catalysed by LRRK2; PMID 23318930, 19545277, 24275654)
8. LRRK2 + GSK3B => LRRK2:GSK3 (GSK3B {active}:LRRK2) (association; PMID 24165324)
9. MAPT {active} [microtubule] => MAPT {phosphorylated, phosphorylated at T181} (catalysed by LRRK2, LRRK2:GSK3 (GSK3B {active}:LRRK2); PMID 24165324, 20659558, 21057624, 20881132)
10. AKT1 => AKT1 {phosphorylated at S473, active} (catalysed by LRRK2, serotonin; inhibited by DDIT3; PMID 21658387, 21711983, 22761832, 20520769, 26056228)
11. LRRK2 activates WNT signaling (PMID 27013965)
12. RHOT2:KIF5B:TRAK1 [mitochondrion] + LRRK2 => LRRK2:RHOT2 (association; inhibited by LRRK2 {mutated G2019S}; PMID 27618216)
13. RHOT1:LRRK2 activates mitophagy (PMID 27618216)
14. TUBB4A activates dystonia type 4 [microtubule] (PMID 24275654)
15. Alpha tubulin => Alpha tubulin {acetylated at K40} (catalysed by ATAT1, BBIP1; PMID 20829795, 19081074)
16. GSK3B => GSK3B {phosphorylated at S9} (catalysed by AKT1 {phosphorylated at S473, active}, WNT signaling; inhibited by rotenone; PMID 22922102, 20520769, 25082888, 18508033, 26056228)
17. WNT signaling activates axon extension (PMID 27013965)
18. LRRK2:RHOT2 activates mitophagy (PMID 27618216)
19. LRRK2 {mutated G2019S} activates Tauopathies (PMID 24165324)
20. LRRK2 {mutated G2019S} inhibits LRRK2 (PMID 21658387, 26056228)
21. LRRK2 {mutated G2019S} inhibits LRRK2 (PMID 27013965)
22. LRRK2 {mutated G2019S} activates Parkinson's disease (PMID 27013965)
23. LRRK2 {mutated G2019S} activates LRRK2 (PMID 19545277, 26740081, 24275654)
24. LRRK2 {mutated R1441C} inhibits LRRK2 (PMID 21658387, 26056228)
25. LRRK2 {mutated R1441C} activates LRRK2 (PMID 24275654)
26. LRRK2 {mutated R1441C} activates Tauopathies (PMID 24165324)
27. LRRK2 {mutated R1398H} inhibits Parkinson's disease (PMID 27013965)
28. LRRK2 {mutated R1398H} activates LRRK2 (PMID 27013965)
29. rotenone activates ER stress (PMID 25082888, 18508033)
30. rotenone activates DDIT3 (PMID 18508033)
31. ER stress activates DDIT3 (PMID 25082888)
32. LRRK2 {mutated G2385} inhibits LRRK2 (PMID 27013965)
33. LRRK2 {mutated G2385} activates Parkinson's disease (PMID 27013965)
34. LRRK2 {mutated Y1699C} inhibits LRRK2 (PMID 27013965)
35. LRRK2 {mutated Y1699C} activates LRRK2 (PMID 25316291)
36. LRRK2 {mutated Y1699C} activates Parkinson's disease (PMID 27013965)
37. MAPT {active} [microtubule] => MAPT {phosphorylated} (catalysed by MAPK10 {phosphorylated, active}, MAPK9 {phosphorylated, active}, MAPK13, MAPK8 {phosphorylated at Y185, phosphorylated at T183, active}, ROCK2; possibly catalysed by MAPK1 {phosphorylated at T185, phosphorylated at Y187, active}; inhibited by NPEPPS; PMID 21473899, 21320871, 25076872, 14535960)
38. MAPT {phosphorylated} inhibits microtubule organization [microtubule] (PMID 21555069)
39. PIN1 activates MAPK8 {phosphorylated at Y185, phosphorylated at T183, active} (PMID 21660049)
40. PIN1 inhibits GSK3B (PMID 22184106)
41. PIN1 activates MAPK10 {phosphorylated, active} (PMID 18635547)
42. PIN1 inhibits APP (PMID 16139797, 21852138, 16554819)
43. MAPT {phosphorylated at S202, phosphorylated at T205, phosphorylated at S235, phosphorylated at S404} => MAPT {active} [microtubule] (catalysed by PIN1; PMID 17965833, 23362255)
44. GSK3B activates HDAC6 {active} (PMID 20520769)
45. DPYSL2 {phosphorylated at T514} => DPYSL2 {active} [microtubule] (catalysed by ROCK2, GSK3B; PMID 20803696, 16260611, 15652488)
46. MAPT {phosphorylated at S202, phosphorylated at T205, phosphorylated at S235, phosphorylated at S404} => MAPT {phosphorylated at T396, phosphorylated at S202, phosphorylated at T205, phosphorylated at S235, phosphorylated at S404, phosphorylated at S231} (catalysed by GSK3B; PMID 24165324, 20659558, 20881132)
47. HDAC6 {active} inhibits DCTN1 [microtubule] (PMID 22372633)
48. HDAC6 {active} inhibits MAPRE1 [microtubule] (PMID 22372633)
49. HDAC6 {active} inhibits ACTR1A [microtubule] (PMID 22372633)
50. HDAC6 {active} + MAPT {acetylated, active} [microtubule] => TAU:HDAC6 (MAPT {acetylated}:HDAC6 {active}) (association; PMID 22372633)
51. DCTN1 [microtubule] activates microtubule organisation [microtubule] (PMID 22372633, 23874158)
52. microtubule organisation [microtubule] activates axonal transport [microtubule] (PMID 22372633, 22392734, 18686046)
53. MAPRE1 [microtubule] activates microtubule organisation [microtubule] (PMID 22372633)
54. ACTR1A [microtubule] activates microtubule organisation [microtubule] (PMID 22372633)
55. DPYSL2 {active} [microtubule] activates microtubule organization [microtubule] (PMID 16260611, 12134159)
56. MAPT {phosphorylated at T396, phosphorylated at S202, phosphorylated at T205, phosphorylated at S235, phosphorylated at S404, phosphorylated at S231} inhibits microtubule organization [microtubule] (PMID 21555069)
57. MAPT {active} [microtubule] activates DCTN1 [microtubule] (PMID 17932487)
58. MAPT {active} [microtubule] => MAPT {phosphorylated at S202, phosphorylated at T205, phosphorylated at S235, phosphorylated at S404} (catalysed by CDK5:p25 (CDK5R1 (p25):CDK5 {active}); PMID 25076872, 10604467)
59. MAPT {active} [microtubule] activates microtubule organization [microtubule] (PMID 21057624, 21555069)
60. MAPT {active} [microtubule] => MAPT {ubiquitinated} (uncertain step; catalysed by HSP70; inhibited by HSP90; PMID 15953362, 22769591, 14962978, 24093018)
61. MAPT {phosphorylated at S202, phosphorylated at T205, phosphorylated at S235, phosphorylated at S404} inhibits microtubule organization [microtubule] (PMID 21555069)
62. MAPT {ubiquitinated} => (degraded) (catalysed by TRAF6, SQSTM1, UPS; PMID 15953362)
63. LRRK2 {mutated G2019S, active} activates LRRK2 (PMID 24165324, 21057624)
64. LRRK2 {mutated G2019S, active} activates LRRK2:GSK3 (GSK3B {active}:LRRK2) (PMID 24165324, 21057624)
65. AGK2 inhibits SIRT2 (PMID 17588900)
66. AK7 inhibits SIRT2 (PMID 25608039)
67. MAPT [microtubule] => (degraded) (catalysed by CASP6 {active}, CASP3 {active}; PMID 12888622, 10899937)
68. FKBP4 inhibits MAPT [microtubule] (PMID 20133804)
69. TPPP inhibits HDAC6 {active} (PMID 22372633, 20308065)
70. HSP90 inhibits APP (PMID 17317785, 16973602)
71. Beta tubulin [microtubule] => Beta tubulin {ubiquitinated} (catalysed by PRKN; PMID 17027339)
72. Alpha tubulin [microtubule] => Alpha tubulin {ubiquitinated} (catalysed by PRKN; PMID 17027339)
73. Beta tubulin {ubiquitinated} => (degraded) (catalysed by UPS; PMID 17027339)
74. Alpha tubulin {ubiquitinated} => (degraded) (catalysed by UPS; PMID 17027339)
75. Alpha tubulin {acetylated at K40}:TUBB6:TUBB:TUBB4A [microtubule] activates microtubule stability [microtubule] (PMID 22080837, 24275654)
76. microtubule stability [microtubule] activates axonal transport [microtubule] (PMID 26740081, 24275654, 20520769)
77. TUBB4A:TUBB {phosphorylated}:TUBB6:Alpha tubulin [microtubule] activates microtubule destabilization [microtubule] (PMID 22080837, 24275654)
78. microtubule destabilization [microtubule] inhibits neurite outgrowth (PMID 19545277)
79. microtubule destabilization [microtubule] activates growth cones (PMID 24275654)
80. microtubule destabilization [microtubule] activates neurite outgrowth (PMID 24275654)
81. microtubule destabilization [microtubule] activates axon extension (PMID 24275654)
82. kinesin (KIF1:KIF5B) [microtubule] activates axonal transport [microtubule] (PMID 24702007)
83. dynein (DYNLL2:DYNLL1) [microtubule] activates axonal transport [microtubule] (PMID 24702007)
84. MAPT {acetylated, active} [microtubule] => MAPT {active} [microtubule] (catalysed by SIRT1 {active}; PMID 22372633, 20869593, 23417962, 24093018)
85. MAPT {acetylated, active} [microtubule] activates microtubule organization [microtubule] (PMID 22372633)
86. MPTP inhibits microtubule organisation [microtubule] (PMID 21127069)
87. LRRK2 {mutated R1441G} inhibits LRRK2 (PMID 24275654)
88. LRRK2 {mutated R1441G} activates Parkinson's disease (PMID 27013965)
89. LRRK2 {mutated R1441G} inhibits LRRK2 (PMID 27013965)
90. DYNLL2:BMF [microtubule] => DYNLL2 {phosphorylated} [microtubule] + BMF (dissociation; catalysed by MAPK8 {phosphorylated at Y185, active}; PMID 12591950)
91. BMF => BMF [mitochondrion] (transport)
92. BCL2L11:DYNLL1 [microtubule] => DYNLL1 {phosphorylated} [microtubule] + BCL2L11 (dissociation; catalysed by MAPK8 {phosphorylated at Y185, active}; PMID 12591950)
93. BCL2L11 => BCL2L11 [mitochondrion] (transport)
94. BTRC inhibits BCL2L11 (PMID 22388891, 19150432, 21151042)
95. RHOT1 [mitochondrion] => RHOT1 {phosphorylated, ubiquitinated} (catalysed by PINK1:PRKN [mitochondrion]; PMID 22078885, 23503661)
96. RHOT2 [mitochondrion] => RHOT2 {phosphorylated, ubiquitinated} (catalysed by PINK1:PRKN [mitochondrion]; PMID 22078885)
97. RHOT1 {phosphorylated, ubiquitinated} => (degraded) (requires UPS; PMID 22078885)
98. RHOT2 {phosphorylated, ubiquitinated} => (degraded) (requires UPS; PMID 22078885)
99. TRAK1 [mitochondrion] + RHOT1 [mitochondrion] + KIF5B [mitochondrion] => RHOT1:TRAK1:KIF5B [mitochondrion] (PMID 22078885)
100. RHOT1:TRAK1:KIF5B [mitochondrion] activates mitochondrial motility (PMID 22078885)
101. TRAK1 [mitochondrion] + RHOT2 [mitochondrion] + KIF5B [mitochondrion] => RHOT2:KIF5B:TRAK1 [mitochondrion]
102. RHOT2:KIF5B:TRAK1 [mitochondrion] activates mitochondrial motility (PMID 22078885)

Genes: RHOT1, TRAK1, KIF5B, RHOT2, DYNLL2, BMF, BCL2L11, DYNLL1, PINK1, PRKN, MAPT, HDAC6, GSK3B, LRRK2, TUBB4A, TUBB, TUBB6, CDK5R1, CDK5, MAPRE1, CASP6, MAPK13, BTRC, DDIT3, PIN1, SQSTM1, MAPK10, TRAF6, MAPK8, APP, HSPA1A, TPPP, ROCK2, AKT1, SIRT2, DPYSL2, SIRT1, MAPK9, BBIP1, ACTR1A, MAPK1, DCTN1, ATAT1, CASP3, NPEPPS, FKBP4

Small molecules and drugs: serotonin, AK7, AGK2, rotenone, MPTP

Outcomes and processes: growth cones, WNT signaling, mitophagy, dystonia type 4, UPS, ER stress, microtubule organisation, axonal transport, mitochondrial motility, neurite outgrowth, Tauopathies, axon extension, microtubule destabilization, Parkinson's disease, microtubule organization, microtubule stability

Map: Microtubules and axonal transport
Parkinson's Disease Map.